Regulated entity: FYB1
Type: protein
Organism: Homo sapiens
Identifier: O15117
Protein name: FYN-binding protein 1

Curated causal relations that act on it:
1. FYN (Tyrosine-protein kinase Fyn) up-regulates the activity of FYB1 by phosphorylation at Tyr651 (LDMGDEVyDDVDTSD), Tyr595 (IEDDQEVyDDVAEQD).
  Evidence (PMID 10570256; Homo sapiens): two tyrosines, Tyr595 and Tyr651, of FYB are major sites of phosphorylation by FYN-T and mediate binding to SLP-76 in Jurkat T cells. We further demonstrate that the loss of SLP-76 binding by mutation of these sites markedly reduced the ability of FYN-T-FYB-SLP-76 to up-regulate IL-2 transcription.